Biosynthetic pathway for astringin formation in P
Biosynthesis of the Major Tetrahydroxystilbenes in Spruce, Astringin and Isorhapontin, Proceeds via Resveratrol and Is Enhanced by Fungal Infection. Almuth Hammerbacher, et al. Plant Physiol. 2011 Oct;157(2):876-890. PMC3192583, F9

Biosynthetic pathway for astringin formation in P. abies depends on the substrate specificity of STS. Both STS1 and STS2 were found to utilize only p-coumaroyl-CoA as substrate, indicating that the most likely pathway is II.
